ARL3 (ADP-ribosylation factor-like 3)
Signalling relations curated in SPIKE. Organism: Homo sapiens.

Interacts with: UNC119 (IP) [PMID 16169070]; RP1L1 [PMID 18588884]; RIF1 (Y2H) [PMID 17145710]; BSND [PMID 18588884]; UBR1 (IP) [PMID 16169070]; PDE6D (IP) [PMID 16169070]; TP53 (IP) [PMID 16169070, 16713569]; TLE1 (IP) [PMID 16169070]; LRIF1 (Y2H) [PMID 16169070]; TBCD [PMID 18588884]